Data on one enzyme class from the literature (BRENDA) (part 13 of 13)
Reaction: an aliphatic amide = A nitrile + H2O

Specific activity (µmol/min/mg):
- thhe enzyme exhibits high activity; Pseudonocardia thermophila [Miyanaga 2001]

Enzyme: EC 4.2.1.84: nitrile hydratase.
Names used:
- ANHase (acetonitrile hydratase); Rhodococcus sp. [Okamoto 2007]
- Co-type NHase; Pseudonocardia thermophila [Yu 2008, Miyanaga 2001]
- Co-type nitrile hydratase; Pseudomonas putida [Brodkin 2011]
- cobalt-containing nitrile hydratase; Pseudonocardia thermophila [Miyanaga 2004, Miyanaga 2001]
- CoIII-NHase; Rhodococcus erythropolis, Pseudonocardia thermophila [Hopmann 2008]
- CtNHase; Comamonas testosteroni [Martinez 2015]
- Fe-NHase; Rhodococcus sp. [Rose 2010]
- H-NHase; Rhodococcus rhodochrous [Zhou 2010, Lan 2017]
- high-molecular mass nitrile hydratase; Rhodococcus rhodochrous [Zhou 2010]
- high-molecular weight nitrile hydratase; Rhodococcus rhodochrous [Lan 2017]
- iron-type nitrile hydratase; Rhodococcus equi [Gumataotao 2013]
- L-Nhase; Rhodococcus fascians, Rhodococcus rhodochrous [Zhou 2009, Zhou 2010, Lan 2017]
- low-molecular mass nitrile hydratase; Rhodococcus rhodochrous [Zhou 2010]
- low-molecular weight nitrile hydratase; Rhodococcus rhodochrous [Lan 2017]
- MbNHase; Monosiga brevicollis [Martinez 2017]
- NHase; Pseudonocardia thermophila, Rhodococcus erythropolis, Rhodococcus sp., Comamonas testosteroni, Nocardia sp., Bacillus sp. (in: Bacteria), Monosiga brevicollis, Mesorhizobium sp., Nitriliruptor alkaliphilus, Rhodococcus ruber, Rhodococcus equi, Rhodococcus rhodochrous, Aeribacillus pallidus, Rhodopseudomonas palustris, Serratia marcescens, Rhodococcus qingshengii, Alcaligenes faecalis, Bacillus subtilis, Rhodococcus boritolerans, Pseudomonas putida, Streptomyces rimosus, Aplysina cavernicola [Miyanaga 2004, Song 2007a, Takarada 2006, Song 2007b, Song 2007c, Wang 2007a, Sari 2007, Yu 2006, Peplowski 2007, Okamoto 2007, Kamble 2008, Kubiak 2008, Yano 2008, Peplowski 2008, Taniguchi 2008, Choi 2008, Yu 2008, Liu 2008, Foerstner 2008, Feng 2008, Van Pelt 2009, Zhang 2009, Rzeznicka 2010, Sun 2009, Prasad 2009]
- NHase; further papers [Yamanaka 2010, Chiyanzu 2010, Black 2010, Jin 2010, Lin 2011, Lin 2012, Zhang 2013, Miyanaga 2001, Cui 2014, Nelp 2014, Hopmann 2014, Martinez 2014, Gumataotao 2013, Liu 2014, Chen 2012, Pei 2014, Lipowicz 2013, van Pelt 2011]
- NHaseK; Klebsiella oxytoca [Guo 2015]
- NilCo; Comamonas testosteroni [Sari 2007]
- NilFe; Comamonas testosteroni [Sari 2007]
- nitrilase; Pyrococcus abyssi [Raczynska 2011]
- nitrile hydratase; Rhodococcus erythropolis, Rhodococcus sp., Rhodococcus rhodochrous, Nocardia transvalensis, Comamonas oleophilus, Sinapis alba, Sinapis arvensis, no activity in Arabidopsis thaliana, Comamonas testosteroni, Nocardia sp., Pseudonocardia thermophila [Song 2007a, Takarada 2006, Song 2007b, Song 2007c, Wang 2007a, Yeom 2007, Agerbirk 2007, Sari 2007, Yu 2006, Peplowski 2007, Okamoto 2007, Wang 2007b]
- NthAB; Pseudomonas sp. [Duca 2014]
- PaNit; Pyrococcus abyssi [Raczynska 2011]
- ppNHase; Pseudomonas putida [Brodkin 2011]
- ReNHase; Rhodococcus equi [Gumataotao 2013]
- TNHase; Streptomyces rimosus [Nelp 2014]
- toyocamycin nitrile hydratase; Streptomyces rimosus [Nelp 2014]

References:
[Miyanaga 2004] Miyanaga, A.; Fushinobu, S.; Ito, K.; Shoun, H.; Wakagi, T. Mutational and structural analysis of cobalt-containing nitrile hydratase on substrate and metal binding (2004), Eur. J. Biochem., 271, 429-438.
[Song 2007a] Song, L.; Wang, M.; Shi, J.; Xue, Z.; Wang, M.X.; Qian, S. High resolution X-ray molecular structure of the nitrile hydratase from Rhodococcus erythropolis AJ270 reveals posttranslational oxidation of two cysteines into sulfinic acids and a novel biocatalytic nitrile hydration mechanism (2007), Biochem. Biophys. Res. Commun., 362, 319-324.
[Takarada 2006] Takarada, H.; Kawano, Y.; Hashimoto, K.; Nakayama, H.; Ueda, S.; Yohda, M.; Kamiya, N.; Dohmae, N.; Maeda, M.; Odaka, M. Mutational study on alphaGln90 of Fe-type nitrile hydratase from Rhodococcus sp. N771 (2006), Biosci. Biotechnol. Biochem., 70, 881-889.
[Song 2007b] Song, L.; Wang, M.; Yang, X.; Qian, S. Purification and characterization of the enantioselective nitrile hydratase from Rhodococcus sp. AJ270 (2007), Biotechnol. J., 2, 717-724.
[Song 2007c] Song, L.; Yuan, H.J.; Coffey, L.; Doran, J.; Wang, M.X.; Qian, S.; OReilly, C. Efficient expression in E. coli of an enantioselective nitrile hydratase from Rhodococcus erythropolis (2007), Biotechnol. Lett., 30, 755-762.
[Wang 2007a] Wang, C.; Zhang, G.; Xu, X.; Li, C. Inducing expression and reaction characteristic of nitrile hydratase from Rhodococcus sp. SHZ-1 (2007), Chin. J. Chem. Engin., 15, 573-578.
[Yeom 2007] Yeom, S.; Kim, H.; Oh, D. Enantioselective production of 2,2-dimethylcyclopropane carboxylic acid from 2,2-dimethylcyclopropane carbonitrile using the nitrile hydratase and amidase of Rhodococcus erythropolis ATCC 25544 (2007), Enzyme Microb. Technol., 41, 842-848.
[Agerbirk 2007] Agerbirk, N.; Olsen, C.E.; Topbjerg, H.B.; S?rensen, J.C. Host plant-dependent metabolism of 4-hydroxybenzylglucosinolate in Pieris rapae: substrate specificity and effects of genetic modification and plant nitrile hydratase (2007), Insect Biochem. Mol. Biol., 37, 1119-1130.
[Sari 2007] Sari, M.A.; Jaouen, M.; Saroja, N.R.; Artaud, I. Influence of cobalt substitution on the activity of iron-type nitrile hydratase: are cobalt type nitrile hydratases regulated by carbon monoxide? (2007), J. Inorg. Biochem., 101, 614-622.
[Yu 2006] Yu, H.; Shi, Y.; Luo, H.; Tian, Z.; Zhu, Y.; Shen, Z. An over expression and high efficient mutation system of a cobalt-containing nitrile hydratase (2006), J. Mol. Catal. B, 43, 80-85.
[Peplowski 2007] Peplowski, L.; Kubiak, K.; Nowak, W. Insights into catalytic activity of industrial enzyme Co-nitrile hydratase. Docking studies of nitriles and amides (2007), J. Mol. Model., 13, 725-730.
[Okamoto 2007] Okamoto, S.; Eltis, L.D. Purification and characterization of a novel nitrile hydratase from Rhodococcus sp. RHA1 (2007), Mol. Microbiol., 65, 828-838.
[Wang 2007b] Wang, Y.; Zheng, Y.; Xue, J.; Shen, Y. Characterization of nitrile hydratation catalyzed by Nocardia sp. 108 (2007), World J. Microbiol. Biotechnol., 23, 355-362.
[Kamble 2008] Kamble, A.; Banerjee, U.C. Optimization of crucial reaction conditions for the production of nicotinamide by nitrile hydratase using response surface methodology (2008), Appl. Biochem. Biotechnol., 151, 143-150.
[Kubiak 2008] Kubiak, K.; Nowak, W. Molecular dynamics simulations of the photoactive protein nitrile hydratase (2008), Biophys. J., 94, 3824-3838.
[Yano 2008] Yano, T.; Ozawa, T.; Masuda, H. Structural and functional model systems for analysis of the active center of nitrile hydratase (2008), Chem. Lett., 37, 672-677.
[Peplowski 2008] Peplowski, L.; Kubiak, K.; Nowak, W. Mechanical aspects of nitrile hydratase enzymatic activity. Steered molecular dynamics simulations of Pseudonocardia thermophila JCM 3095 (2008), Chem. Phys. Lett., 467, 144-149.
[Hopmann 2008] Hopmann, K.H.; Himo, F. On the role of tyrosine as catalytic base in nitrile hydratase (2008), Eur. J. Inorg. Chem., 2008, 3452-3459.
[Taniguchi 2008] Taniguchi, K.; Murata, K.; Murakami, Y.; Takahashi, S.; Nakamura, T.; Hashimoto, K.; Koshino, H.; Dohmae, N.; Yohda, M.; Hirose, T.; Maeda, M.; Odaka, M. Novel catalytic activity of nitrile hydratase from Rhodococcus sp. N771 (2008), J. Biosci. Bioeng., 106, 174-179.
[Choi 2008] Choi, Y.H.; Uhm, K.; Kim, H. Biochemical characterization of Rhodococcus erythropolis N'4 nitrile hydratase acting on 4-chloro-3-hydroxybutyronitrile (2008), J. Mol. Catal. B, 55, 157-163.
[Yu 2008] Yu, H.; Liu, J.; Shen, Z. Modeling catalytic mechanism of nitrile hydratase by semi-empirical quantum mechanical calculation (2008), J. Mol. Graph. Model., 27, 522-528.
[Liu 2008] Liu, J.; Yu, H.; Shen, Z. Insights into thermal stability of thermophilic nitrile hydratases by molecular dynamics simulation (2008), J. Mol. Graph. Model., 27, 529-535.
[Foerstner 2008] Foerstner, K.U.; Doerks, T.; Muller, J.; Raes, J.; Bork, P. A nitrile hydratase in the eukaryote Monosiga brevicollis (2008), PLoS ONE, 3, e3976.
[Feng 2008] Feng, Y.; Chen, P.; Wen, F.; Hsiao, W.; Lee, C. Nitrile hydratase from Mesorhizobium sp. F28 and its potential for nitrile biotransformation (2008), Process Biochem., 43, 1391-1397.
[Van Pelt 2009] Van Pelt, S.; Van Rantwijk, F.; Sheldon, R. Synthesis of aliphatic (S)-alpha-hydroxycarboxylic amides using a one-pot bienzymatic cascade of immobilised oxynitrilase and nitrile hydratase (2009), Adv. Synth. Catal., 351, 397-404.
[Zhang 2009] Zhang, J.; Wang, M.; Sun, H.; Li, X.; Zhong, L. Isolation and characterization of Rhodococcus ruber CGMCC3090 that hydrolyzes aliphatic, aromatic and heterocyclic nitriles (2009), Afr. J. Biotechnol., 8, 5467-5475.
[Rzeznicka 2010] Rzeznicka, K.; Schaetzle, S.; Boettcher, D.; Klein, J.; Bornscheuer, U.T. Cloning and functional expression of a nitrile hydratase (NHase) from Rhodococcus equi TG328-2 in Escherichia coli, its purification and biochemical characterisation (2010), Appl. Microbiol. Biotechnol., 85, 1417-1425.
[Sun 2009] Sun, X.; Yy, H.; Shen, Z. Deactivation kinetics of nitrile hydratase in free resting cells (2009), Chin. J. Chem. Engin., 17, 822-828.
[Prasad 2009] Prasad, S.; Raj, J.; Bhalla, T. Purification of a hyperactive nitrile hydratase from resting cells of Rhodococcus rhodochrous PA-34 (2009), Indian J. Microbiol., 49, 237-242.
[Rose 2010] Rose, M.J.; Betterley, N.M.; Oliver, A.G.; Mascharak, P.K. Binding of nitric oxide to a synthetic model of iron-containing nitrile hydratase (Fe-NHase) and its photorelease: relevance to photoregulation of Fe-NHase by NO (2010), Inorg. Chem., 49, 1854-1864.
[Zhou 2009] Zhou, Z.; Hashimoto, Y.; Kobayashi, M. Self-subunit swapping chaperone needed for the maturation of multimeric metalloenzyme nitrile hydratase by a subunit exchange mechanism also carries out the oxidation of the metal ligand cysteine residues and insertion of cobalt (2009), J. Biol. Chem., 284, 14930-14938.
[Yamanaka 2010] Yamanaka, Y.; Hashimoto, K.; Ohtaki, A.; Noguchi, K.; Yohda, M.; Odaka, M. Kinetic and structural studies on roles of the serine ligand and a strictly conserved tyrosine residue in nitrile hydratase (2010), J. Biol. Inorg. Chem., 15, 655-665.
[Chiyanzu 2010] Chiyanzu, I.; Cowan, D.; Burton, S. Immobilization of Geobacillus pallidus RAPc8 nitrile hydratase (NHase) reduces substrate inhibition and enhances thermostability (2010), J. Mol. Catal. B, 63, 109-115.
[Black 2010] Black, G.; Gregson, T.; McPake, C.; Perry, J.; Zhang, M. Biotransformation of nitriles using the solvent-tolerant nitrile hydratase from Rhodopseudomonas palustris CGA009 (2010), Tetrahedron Lett., 51, 1639-1641.
[Jin 2010] Jin, L.; Liu, Z.; Zheng, Y.; Shen, Y. Identification and characterization of Serratia marcescens ZJB-09104, a nitrile-converting bacterium (2010), World J. Microbiol. Biotechnol., 26, 817-823.
[Zhou 2010] Zhou, Z.; Hashimoto, Y.; Cui, T.; Washizawa, Y.; Mino, H.; Kobayashi, M. Unique biogenesis of high-molecular mass multimeric metalloenzyme nitrile hydratase: intermediates and a proposed mechanism for self-subunit swapping maturation (2010), Biochemistry, 49, 9638-9648.
[Brodkin 2011] Brodkin, H.R.; Novak, W.R.; Milne, A.C.; DAquino, J.A.; Karabacak, N.M.; Goldberg, I.G.; Agar, J.N.; Payne, M.S.; Petsko, G.A.; Ondrechen, M.J.; Ringe, D. Evidence of the participation of remote residues in the catalytic activity of Co-type nitrile hydratase from Pseudomonas putida (2011), Biochemistry, 50, 4923-4935.
[Lin 2011] Lin, Z.; Zheng, R.; Zheng, Y.; Shen, Y. Biosynthesis of 2-amino-2,3-dimethylbutyramide by nitrile hydratase from a newly isolated cyanide-resistant strain of Rhodococcus qingshengii (2011), Biotechnol. Lett., 33, 1809-1813.
[Lin 2012] Lin, Z.J.; Zheng, R.C.; Wang, Y.J.; Zheng, Y.G.; Shen, Y.C. Enzymatic production of 2-amino-2,3-dimethylbutyramide by cyanide-resistant nitrile hydratase (2012), J. Ind. Microbiol. Biotechnol., 39, 133-141.
[Raczynska 2011] Raczynska, J.E.; Vorgias, C.E.; Antranikian, G.; Rypniewski, W. Crystallographic analysis of a thermoactive nitrilase (2011), J. Struct. Biol., 173, 294-302.
[Zhang 2013] Zhang, Y.; Zeng, Z.; Zeng, G.; Liu, X.; Chen, M.; Liu, L.; Liu, Z.; Xie, G. Enzyme-substrate binding landscapes in the process of nitrile biodegradation mediated by nitrile hydratase and amidase (2013), Appl. Biochem. Biotechnol., 170, 1614-1623.
[Duca 2014] Duca, D.; Rose, D.R.; Glick, B.R. Characterization of a nitrilase and a nitrile hydratase from Pseudomonas sp. UW4 that converts indole-3-acetonitrile to produce indole-3-acetic acid (2014), Appl. Environ. Microbiol., 80, 4640-4649.
[Miyanaga 2001] Miyanaga, A.; Fushinobu,S.; Ito, K.; Wakagi, T. Crystal structure of cobalt-containing nitrile hydratase (2001), Biochem. Biophys. Res. Commun., 288, 1169-1174.
[Cui 2014] Cui, Y.; Cui, W.; Liu, Z.; Zhou, L.; Kobayashi, M.; Zhou, Z. Improvement of stability of nitrile hydratase via protein fragment swapping (2014), Biochem. Biophys. Res. Commun., 450, 401-408.
[Nelp 2014] Nelp, M.T.; Astashkin, A.V.; Breci, L.A.; McCarty, R.M.; Bandarian, V. The alpha subunit of nitrile hydratase is sufficient for catalytic activity and post-translational modification (2014), Biochemistry, 53, 3990-3994.
[Hopmann 2014] Hopmann, K.H. Full reaction mechanism of nitrile hydratase: a cyclic intermediate and an unexpected disulfide switch (2014), Inorg. Chem., 53, 2760-2762.
[Martinez 2014] Martinez, S.; Wu, R.; Sanishvili, R.; Liu, D.; Holz, R. The active site sulfenic acid ligand in nitrile hydratases can function as a nucleophile (2014), J. Am. Chem. Soc., 136, 1186-1189.
[Gumataotao 2013] Gumataotao, N.; Kuhn, M.L.; Hajnas, N.; Holz, R.C. Identification of an active site-bound nitrile hydratase intermediate through single turnover stopped-flow spectroscopy (2013), J. Biol. Chem., 288, 15532-15536.
[Liu 2014] Liu, Y.; Cui, W.; Liu, Z.; Cui, Y.; Xia, Y.; Kobayashi, M.; Zhou, Z. Enhancement of thermo-stability and product tolerance of Pseudomonas putida nitrile hydratase by fusing with self-assembling peptide (2014), J. Biosci. Bioeng., 118, 249-252.
[Chen 2012] Chen, J.; Yu, H.; Liu, C.; Liu, J.; Shen, Z. Improving stability of nitrile hydratase by bridging the salt-bridges in specific thermal-sensitive regions (2012), J. Biotechnol., 164, 354-362.
[Pei 2014] Pei, X.; Yang, L.; Xu, G.; Wang, Q.; Wu, J. Discovery of a new Fe-type nitrile hydratase efficiently hydrating aliphatic and aromatic nitriles by genome mining (2014), J. Mol. Catal. B, 99, 26-33.
[Lipowicz 2013] Lipowicz, B.; Hanekop, N.; Schmitt, L.; Proksch, P. An aeroplysinin-1 specific nitrile hydratase isolated from the marine sponge Aplysina cavernicola (2013), Mar. Drugs, 11, 3046-3067.
[van Pelt 2011] van Pelt, S.; Zhang, M.; Otten, L.G.; Holt, J.; Sorokin, D.Y.; van Rantwijk, F.; Black, G.W.; Perry, J.J.; Sheldon, R.A. Probing the enantioselectivity of a diverse group of purified cobalt-centred nitrile hydratases (2011), Org. Biomol. Chem., 9, 3011-3019.
[Martinez 2017] Martinez, S.; Yang, X.; Bennett, B.; Holz, R.C. A cobalt-containing eukaryotic nitrile hydratase (2017), Biochim. Biophys. Acta, 1865, 107-112 .
[Guo 2015] Guo, F.; Wu, J.; Yang, L.; Xu, G. Overexpression of a nitrile hydratase from Klebsiella oxytoca KCTC 1686 in Escherichia coli and its biochemical characterization (2015), Biotechnol. Bioprocess Eng., 20, 995-1004 .
[Martinez 2015] Martinez, S.; Wu, R.; Krzywda, K.; Opalka, V.; Chan, H.; Liu, D.; Holz, R.C. Analyzing the catalytic role of active site residues in the Fe-type nitrile hydratase from Comamonas testosteroni Ni1 (2015), J. Biol. Inorg. Chem., 20, 885-894 .
[Lan 2017] Lan, Y.; Zhang, X.; Liu, Z.; Zhou, L.; Shen, R.; Zhong, X.; Cui, W.; Zhou, Z. Overexpression and characterization of two types of nitrile hydratases from Rhodococcus rhodochrous J1 (2017), PLoS ONE, 12, e0179833 .